HMGN1 (high mobility group nucleosome binding domain 1)
Signalling relations curated in SPIKE. Organism: Homo sapiens.

- Upstream: RPS6KA5 activates (+) HMGN1 by phosphorylation [Soloaga 2003, PMID 12773393]
- Upstream: RPS6KA4 activates (+) HMGN1 by phosphorylation [Soloaga 2003, PMID 12773393]
- Upstream: CK2 activates (+) HMGN1 by phosphorylation. In Vitro [Jiang 2006, PMID 16729963]
- Upstream: EP300 inhibits (-) HMGN1 by mrna stability [Bergel 2000, PMID 10753971]
- Upstream: ERCC8 activates (+) HMGN1 by physical interaction [Fousteri 2006, PMID 16916636]
- Downstream: HMGN1 activates (+) ATM by indirect. By regulating the levels of histone modifications, HMGN1 affects ATM activation [Kim 2009, PMID 19079244]
- Downstream: HMGN1 inhibits (-) SWI/SNF, acting on PBRM1 [Rattner 2009, PMID 19524541]
- Downstream: HMGN1 activates (+) the regulation of H3 by PCAF, acting on TRRAP [Lim 2005, PMID 16096646]
- Downstream: HMGN1 activates (+) the regulation of H3 by KAT2B, acting on KAT2B [Lim 2005, PMID 16096646]
- Interacts with: HMGN2 (IP) [PMID 16189514]; H1 [PMID 4022776]